# TEN1
Organism: Homo sapiens

Complexes listed under this subunit:
TEN1 x2, STN1 x2 [PDB, hu.MAP2; PDB:4joi]
CST complex: CTC1 x2, TEN1, STN1 [CORUM, Compleat, ComplexPortal, KEGG-MEDICUS, PDB, hu.MAP2; PMID 19854130, 14755292; PDB:6w6w, PDB:4JOI]